MNXR162987: Metabolism (Formation/Degradation) of ThrThrArg

Reaction: 2 L-threonine + L-arginine = Threonyl-Threonyl-Arginine + 2 H2O
Mass and charge balanced.
Compounds:
- L-threonine (MNXM142; chebi:57926), C4H9NO3, charge 0, SMILES C[C@@H](O)[C@H]([NH3+])C(=O)[O-]
- L-arginine (MNXM739527; chebi:32682), C6H15N4O2, charge 1, SMILES NC(=[NH2+])NCCC[C@H]([NH3+])C(=O)[O-]
- Threonyl-Threonyl-Arginine (MNXM744916; biggM:thrthrarg), C14H29N6O6, charge 1, SMILES C[C@@H](O)[C@H](NC(=O)[C@H](N)[C@@H](C)O)C(=O)N[C@H](CCCNC(N)=[NH2+])C(=O)O
- H2O (WATER; mnx:WATER), H2O, charge 0, SMILES [H]O[H]

The same reaction in each source database:
- BiGG THRTHRARGr (Metabolism (Formation/Degradation) of ThrThrArg): L-Arginine + 2 L-Threonine = 2 H2O H2O + Threonyl-Threonyl-Arginine
- VMH THRTHRARGr: 2 Water + Threonyl-Threonyl-Arginine => 2 L-threonine + L-arginine
